Organism: Sus scrofa (Pig)

Member: Phosphatidylinositol 4,5-bisphosphate 3-kinase catalytic subunit gamma isoform, gene PIK3CG, UniProt O02697, EC 2.7.1.137, 2.7.1.153, 2.7.1.154, 2.7.11.1
  a 1,2-diacyl-sn-glycero-3-phospho-(1D-myo-inositol-4,5-bisphosphate) + ATP => a 1,2-diacyl-sn-glycero-3-phospho-(1D-myo-inositol-3,4,5-trisphosphate) + ADP + H(+) [RHEA:21292]
  a 1,2-diacyl-sn-glycero-3-phospho-(1D-myo-inositol) + ATP => a 1,2-diacyl-sn-glycero-3-phospho-(1D-myo-inositol-3-phosphate) + ADP + H(+) [RHEA:12709]
  a 1,2-diacyl-sn-glycero-3-phospho-(1D-myo-inositol 4-phosphate) + ATP => a 1,2-diacyl-sn-glycero-3-phospho-(1D-myo-inositol-3,4-bisphosphate) + ADP + H(+) [RHEA:18373]
  L-seryl-[protein] + ATP => O-phospho-L-seryl-[protein] + ADP + H(+) [RHEA:17989]
  Regulation: Activated by both the alpha and the beta-gamma G proteins following stimulation of G protein-coupled receptors (GPCRs). Activation by GPCRs is assisted by the regulatory subunits (PIK3R5 or PIK3R6) leading to the translocation from the cytosol to the plasma membrane and to kinase activation. When bound to PIK3R5 the PI3K activity of PIK3CG could be activated greater than 100-fold by the beta-gamma G proteins.
  Location: Cytoplasm. Cell membrane

Pathway: phosphatidylinositol phosphate biosynthesis (phospholipid metabolism) in Sus scrofa (Pig).
